Decreased Cholesterol, Decreased De Novo Biosynthesis of Choleseterol
Key event 642, AOP-Wiki

Level of organisation: Molecular
Cell type: eukaryotic cell
Component: process cholesterol biosynthetic process (GO:0006695), object cholesterol (CHEBI:16113), action decreased

Part of:
- Modulation of Adult Leydig Cell Function Subsequent to Decreased Cholesterol Synthesis or Transport in the Adult Leydig Cell (AOP 69, as molecular initiating event)